Ortholog: E3 ubiquitin-protein ligase TTC3
KEGG ortholog K15712
Symbol: TTC3
EC: 2.3.2.27

Functional classification:
  KEGG Orthology (KO) > Brite Hierarchies > Protein families: genetic information processing > Ubiquitin system
  Enzymes > 2. Transferases > 2.3  Acyltransferases > 2.3.2  Aminoacyltransferases > 2.3.2.27  RING-type E3 ubiquitin transferase
  Ubiquitin system > Ubiquitin ligases (E3) > Single Ring-finger type E3 > Other single Ring-finger type E3

Genes in model organisms:
  Homo sapiens (human): TTC3
  Mus musculus (house mouse): Ttc3
  Rattus norvegicus (rat): Ttc3
  Danio rerio (zebrafish): ttc3

References:
  Suizu F et al. The E3 ligase TTC3 facilitates ubiquitination and degradation of phosphorylated Akt. Dev Cell 17:800-10 (2009) doi:10.1016/j.devcel.2009.09.007
